Organism: Sinorhizobium medicae (strain WSM419) (Ensifer medicae)

Member: Transketolase, gene cbbT (Smed_3922), UniProt P56900, EC 2.2.1.1
  D-sedoheptulose 7-phosphate + D-glyceraldehyde 3-phosphate = aldehydo-D-ribose 5-phosphate + D-xylulose 5-phosphate [RHEA:10508]
  Cofactors: Mg(2+), Ca(2+), Mn(2+), Co(2+), thiamine diphosphate
  Function: Catalyzes the transfer of a two-carbon ketol group from a ketose donor to an aldose acceptor, via a covalent intermediate with the cofactor thiamine pyrophosphate (By similarity). Thus, catalyzes the reversible transfer of a two-carbon ketol group from sedoheptulose-7-phosphate to glyceraldehyde-3-phosphate, producing xylulose-5-phosphate and ribose-5-phosphate (By similarity).
  Evidence for the pathway: curator inference

Sub-pathway: D-ribose 5-phosphate from D-ribulose 5-phosphate (non-oxidative stage)
Step 1 of 1: Ribose-5-phosphate isomerase A, gene rpiA (Smed_1573), UniProt A6U9T4, EC 5.3.1.6
  aldehydo-D-ribose 5-phosphate = D-ribulose 5-phosphate [RHEA:14657]
  Evidence for the pathway: by sequence model

Sub-pathway: D-glyceraldehyde 3-phosphate and beta-D-fructose 6-phosphate from D-ribose 5-phosphate and D-xylulose 5-phosphate (non-oxidative stage)
Step 2 of 3: Transaldolase, gene tal (Smed_2928), UniProt A6UDM7, EC 2.2.1.2
  D-sedoheptulose 7-phosphate + D-glyceraldehyde 3-phosphate = D-erythrose 4-phosphate + beta-D-fructose 6-phosphate [RHEA:17053]
  Location: Cytoplasm
  Evidence for the pathway: by sequence model

Pathway: pentose phosphate pathway (carbohydrate degradation) in Sinorhizobium medicae (strain WSM419) (Ensifer medicae).
